Text mining of the figure suggests these Homo sapiens genes: BMPR2, SLC33A1, EDN1, CACNA1E, ACE

Caption: ACEI enters the interstitium from the systemic circulation and inhibits degradation of BK by ACE. Increased BK signaling through the B2R leads to chymase release, creating an alternative pathway for Ang II generation and contributing to adverse cardiac tissue remodeling. Inhibition of B2R signaling by Hoe-140 prevents ACEI-induced chymase release and suppresses Ang II formation. Similarly, LV function is improved by inhibition of chymase in conjunction with ACEI.
Paper: The one-two punch: knocking out angiotensin II in the heart. Daniela Zablocki, et al. J Clin Invest. 2010 Apr 1;120(4):1028-1031. PMC2846074, Figure 2
Pathway figure: The one-two punch: knocking out angiotensin II in the heart
